One subsystem of Curated model of A. baumannii ATCC 19606 (BioModels MODEL2406250008), a genome-scale metabolic model of Acinetobacter baumannii ATCC 19606 = CIP 70.34 = JCM 6841: 1 reaction and 3 genes.

1. L-Phenylalanine:2-oxoglutarate aminotransferase, EC 2.6.1.1, 2.6.1.5, 2.6.1.9, 2.6.1.57
   L-Phenylalanine + 2-Oxoglutarate ⇌ Phenylpyruvate + L-Glutamate  (cytoplasm)
   Genes: PROKKA_00510 or PROKKA_02062 or PROKKA_01033

Subsystem: Phenylalanine metabolism; rn00400 Phenylalanine, tyrosine and tryptophan biosynthesis; rn00960 Tropane, piperidine and pyridine alkaloid biosynthesis; rn01100 Metabolic pathways; rn01110 Biosynthesis of secondary metabolites; rn01210 2-Oxocarboxylic acid metabolism; rn01230 Biosynthesis of amino acids